Pathway figure: Progress in the Self-Regulation System in Legume Nodule Development-AON (Autoregulation of Nodulation)
Paper: Progress in the Self-Regulation System in Legume Nodule Development-AON (Autoregulation of Nodulation). Yuhe Li, et al. Int J Mol Sci. 2022 Jun;23(12):6676. PMC9224500, F2

Caption: The AON systemic regulatory pathway model.
